Drug: Ninerafaxstat (USAN/INN)
KEGG drug D12372

Properties:
Formula: C22H29N3O5
Exact mass: 415.2107
Mol weight: 415.48

Efficacy:
Fatty acid oxidation inhibitor

Comment:
Treatment of ischemic cardiovascular disease

Cross-references:
CAS: 2254741-41-6
PubChem: 497620785
